N-Acetyl-N6,N6,O-tridemethylpuromycin-5'-phosphate
KEGG compound C07028

[Properties]
  Formula: C21H26N7O9P
  Exact mass: 551.1530
  Mol weight: 551.45

[Reactions]
  N6,N6,O-Tridemethylpuromycin-5'-phosphate + Acetyl-CoA <=> N-Acetyl-N6,N6,O-tridemethylpuromycin-5'-phosphate + CoA (R05672, EC 2.3.-.-)
  N-Acetyl-N6,N6,O-tridemethylpuromycin-5'-phosphate + S-Adenosyl-L-methionine <=> N-Acetyl-N6,O-didemethylpuromycin-5'-phosphate + S-Adenosyl-L-homocysteine (R05673, EC 2.-.-.-)

[Pathways]
  Biosynthesis of various antibiotics (map00998)
  Metabolic pathways (map01100)
  Biosynthesis of secondary metabolites (map01110)

[Modules]
  Puromycin biosynthesis, ATP => puromycin (M00889)

[Cross-references]
  PubChem: 9240
  ChEBI: 28337
  J-GLOBAL: J2.764.876B
